# ABC-type homopolymeric O-antigen exporter
EC 7.5.2.14
Class: Translocases > Catalysing the translocation of carbohydrates and their derivatives > Linked to the hydrolysis of a nucleoside triphosphate
Systematic name: ATP phosphohydrolase (ABC-type, homopolymeric O-antigen exporting)
Also called: wzm (gene name); wzt (gene name)

Reaction
  ATP + a lipid-linked O antigen[cytosol] + H2O = ADP + phosphate + a lipid-linked O antigen[periplasm]

Substrates
  ATP; lipid-linked O antigen[cytosol]; H2O

Products
  ADP; phosphate; lipid-linked O antigen[periplasm]

Comment
  Unlike heteropolymeric O antigens, which are polymerized in the periplasm by EC 2.4.99.27, O antigen polymerase Wzy, homopolymeric O antigens are polymerized inside the cytoplasm by a progressive transfer of sugar monomers to a growing chain attached to a polyprenyl diphosphate membrane anchor. When the chain reaches its full length it is transported across the cytoplasmic membrane by this ABC-type transporter, which consists of an ATP-binding subunit (Wzt) and an integral membrane protein (Wzm). Wzm proteins are poorly conserved in their primary sequence. Once in the periplasm, the O antigen is ligated to the lipid A-core complex by EC 2.4.99.26, O-antigen ligase.

Orthologs
  homopolymeric O-antigen transport system ATP-binding protein (wzt, rfbB, K09691)

History
  EC 7.5.2.14 created 2023

References
  Kido N et al. Expression of the O9 polysaccharide of Escherichia coli: sequencing of the E. coli O9 rfb gene cluster, characterization of mannosyl transferases, and evidence for an ATP-binding cassette transport system. J Bacteriol 177:2178-87 (1995) PMID:7536735
  Rocchetta HL and Lam JS. Identification and functional characterization of an ABC transport system involved in polysaccharide export of A-band lipopolysaccharide in Pseudomonas aeruginosa. J Bacteriol 179:4713-24 (1997) PMID:9244257
  Cuthbertson L et al. The C-terminal domain of the nucleotide-binding domain protein Wzt determines substrate specificity in the ATP-binding cassette transporter for the lipopolysaccharide O-antigens in Escherichia coli serotypes O8 and O9a. J Biol Chem 280:30310-9 (2005) PMID:15980069
  Cuthbertson L et al. Substrate binding by a bacterial ABC transporter involved in polysaccharide export. Proc Natl Acad Sci U S A 104:19529-34 (2007) PMID:18032609
  Mann E et al. The Klebsiella pneumoniae O12 ATP-binding Cassette (ABC) Transporter Recognizes the Terminal Residue of Its O-antigen Polysaccharide Substrate. J Biol Chem 291:9748-61 (2016) PMID:26934919
  Mann E et al. Substrate recognition by a carbohydrate-binding module in the prototypical ABC transporter for lipopolysaccharide O-antigen from Escherichia coli O9a. J Biol Chem 294:14978-14990 (2019) PMID:31416837
